Enzyme: glutamate---ethylamine ligase
EC 6.3.1.6
Class: Ligases > Forming carbon-nitrogen bonds > Acid-D-ammonia (or amine) ligases (amide synthases)
Systematic name: L-glutamate:ethylamine ligase (ADP-forming)
Also called: N5-ethyl-L-glutamine synthetase; theanine synthetase; N5-ethylglutamine synthetase

Reaction:
* ATP + L-glutamate + ethylamine = ADP + phosphate + N5-ethyl-L-glutamine

Reactions in KEGG:
* ATP + L-Glutamate + Ethylamine <=> ADP + Orthophosphate + N5-Ethyl-L-glutamine (R02929)

Substrates:
* ATP; L-glutamate; ethylamine

Products:
* ADP; phosphate; N5-ethyl-L-glutamine

History:
* EC 6.3.1.6 created 1976

References:
* Sasaoka K and Kito M. Synthesis of theanine by tea seedling homogenate. Agric Biol Chem 28:313-317 (1964)
* Sasaoka K et al. Studies on the biosynthesis of theanine in tea seedlings. Synthesis of theanine by the homogenate of tea seedlings. Agric Biol Chem 27:467-468 (1963)
* Sasaoka K et al. Some properties of the theanine synthesizing enzyme in tea seedlings. Agric Biol Chem 29:984-988 (1965)
